Sox2 (MGI:MGI:98364)
Organism: Mus musculus
Type: Gene Ontology causal activity model

Annotated activities:
- Sox2 has DNA binding [direct assay: PMID 8625802]
- Sox2 has DNA-binding transcription factor activity [direct assay: PMID 12665572]
- Sox2 has DNA-binding transcription factor activity, RNA polymerase II-specific [direct assay: PMID 22344693]
- Sox2 has RNA polymerase II cis-regulatory region sequence-specific DNA binding; input Fbxo15 [direct assay, genetic interaction: PMID 12665572, PMID 15863505]
- Sox2 has RNA polymerase II cis-regulatory region sequence-specific DNA binding; input Fgf4 [genetic interaction: PMID 15863505]
- Sox2 has RNA polymerase II cis-regulatory region sequence-specific DNA binding; input Fgf3 [direct assay: PMID 15082719]
- Sox2 has chromatin DNA binding [direct assay: PMID 24268575]
- Sox2 has chromatin binding; input Sox2 [direct assay: PMID 15988017]
- Sox2 has chromatin binding; input Pou5f1 [direct assay: PMID 15988017]
- Sox2 acts causally upstream of or within cell fate commitment [direct assay: PMID 18374910]
- Sox2 acts causally upstream of or within regulation of DNA-templated transcription [direct assay: PMID 12665572]
- Sox2 acts causally upstream of or within anatomical structure formation involved in morphogenesis (results in formation of anatomical entity primitive streak) [mutant phenotype: PMID 9851841]
- Sox2 acts causally upstream of or within positive regulation of transcription by RNA polymerase II (input Fgf4) [direct assay, genetic interaction: PMID 15863505, PMID 17097055, PMID 7628452]
- Sox2 acts causally upstream of or within positive regulation of transcription by RNA polymerase II (input Sox2) [mutant phenotype: PMID 15988017]
- Sox2 acts causally upstream of or within positive regulation of neuron differentiation [mutant phenotype: PMID 16651659]
- Sox2 acts causally upstream of or within negative regulation of transcription by RNA polymerase II (input Spp1) [genetic interaction: PMID 9649510]
- Sox2 acts causally upstream of or within retina morphogenesis in camera-type eye [mutant phenotype: PMID 16651659]
- Sox2 acts causally upstream of or within pigment biosynthetic process [mutant phenotype: PMID 12036291]
- Sox2 acts causally upstream of or within diencephalon morphogenesis [mutant phenotype: PMID 15240551]
- Sox2 acts causally upstream of or within endodermal cell fate specification [sequence orthology: PMID 21245162]
- Sox2 acts causally upstream of or within response to retinoic acid (occurs in stem cell; occurs in embryo) [direct assay: PMID 18400104]
- Sox2 acts causally upstream of or within positive regulation of Notch signaling pathway [direct assay: PMID 16631155]
- Sox2 acts causally upstream of or within detection of mechanical stimulus involved in equilibrioception [mutant phenotype: PMID 15846349]
- Sox2 acts causally upstream of or within adenohypophysis development (results in development of adenohypophysis) [mutant phenotype: PMID 16932809]
- Sox2 acts causally upstream of or within negative regulation of neuron differentiation [direct assay: PMID 16631155]
- Sox2 acts causally upstream of or within positive regulation of transcription by RNA polymerase II (input Pax6) [genetic interaction: PMID 17140559]
- Sox2 acts causally upstream of or within positive regulation of transcription by RNA polymerase II (input Hesx1) [direct assay: PMID 16932809]
- Sox2 acts causally upstream of or within forebrain neuron differentiation (occurs in dentate gyrus) [mutant phenotype: PMID 15240551]
- Sox2 acts causally upstream of or within regulation of neurogenesis [genetic interaction: PMID 22513373]
- Sox2 acts causally upstream of or within cerebral cortex development (results in development of cerebral cortex) [mutant phenotype: PMID 15240551]
- Sox2 acts causally upstream of or within positive regulation of transcription by RNA polymerase II [genetic interaction: PMID 17507372]
- Sox2 acts causally upstream of or within positive regulation of transcription by RNA polymerase II (input Pou5f1) [mutant phenotype: PMID 15988017]
- Sox2 acts causally upstream of or within obsolete response to organic substance [direct assay: PMID 18400104]
- Sox2 acts causally upstream of or within stem cell differentiation (results in acquisition of features of embryonic stem cell) [direct assay: PMID 20123909]
- Sox2 acts causally upstream of or within anatomical structure formation involved in morphogenesis (results in formation of anatomical entity esophagus) [mutant phenotype: PMID 17522155]
- Sox2 acts causally upstream of or within embryonic organ development (results in development of stomach) [mutant phenotype: PMID 17522155]
- Sox2 acts causally upstream of or within sensory perception of sound [mutant phenotype: PMID 12036291]
- Sox2 acts causally upstream of or within olfactory placode formation (results in formation of anatomical entity nasal pit) [genetic interaction: PMID 17140559]
- Sox2 acts causally upstream of or within inner ear morphogenesis [mutant phenotype: PMID 15846349]
- Sox2 acts causally upstream of or within male genitalia development (results in development of testis) [mutant phenotype: PMID 16932809]
- Sox2 acts causally upstream of or within positive regulation of neuroblast proliferation [mutant phenotype: PMID 15240551, PMID 16651659]
- Sox2 acts causally upstream of or within negative regulation of cell differentiation [mutant phenotype: PMID 17507372]
- Sox2 acts causally upstream of or within lens induction in camera-type eye [genetic interaction: PMID 17140559]
- Sox2 acts causally upstream of or within cell fate specification [mutant phenotype: PMID 12514105]
- Sox2 acts causally upstream of or within cerebral cortex development (results in development of corpus striatum) [mutant phenotype: PMID 15240551]
- Sox2 acts causally upstream of or within tongue development (results in development of fungiform papillae) [mutant phenotype: PMID 17015430]
- Sox2 acts causally upstream of or within positive regulation of transcription by RNA polymerase II (input Crygf) [direct assay: PMID 7628452]
- Sox2 acts causally upstream of or within detection of mechanical stimulus involved in sensory perception of sound (occurs in auditory hair cell; occurs in organ of Corti) [mutant phenotype: PMID 15846349]
- Sox2 acts causally upstream of or within regulation of transcription by RNA polymerase II [direct assay: PMID 19796622]
- Sox2 acts causally upstream of or within negative regulation of Wnt signaling pathway [genetic interaction: PMID 15781477]
- Sox2 acts causally upstream of or within positive regulation of epithelial cell differentiation [direct assay: PMID 18374910]
- Sox2 acts causally upstream of or within epithelial tube branching involved in lung morphogenesis [direct assay: PMID 18374910]
- Sox2 acts causally upstream of or within positive regulation of transcription by RNA polymerase II (input Fbxo15) [genetic interaction: PMID 15863505]
- Sox2 acts causally upstream of or within lung alveolus development [direct assay: PMID 18374910]
- Sox2 acts causally upstream of or within neuron fate commitment (results in commitment to neuronal receptor cell) [mutant phenotype: PMID 17015430]
- Sox2 acts causally upstream of or within stem cell population maintenance (acts on population of epiblast cell) [mutant phenotype: PMID 16767105]
- Sox2 acts causally upstream of or within negative regulation of osteoblast differentiation [direct assay: PMID 15781477]
- Sox2 has protein binding; input Ctnnb1 [physical interaction: PMID 15781477]
- Sox2 has protein binding; input Pax6 [physical interaction: PMID 23447615]
- Sox2 has protein binding; input Prrx1 [physical interaction: PMID 23447615]
- Sox2 has protein binding; input Pou5f1 [physical interaction: PMID 17507372]
- Sox2 has sequence-specific DNA binding; input Fgf4 [direct assay: PMID 9669521]
- Sox2 has sequence-specific DNA binding [sequence orthology: PMID 21245162]
- Sox2 has sequence-specific DNA binding; input Crygf [direct assay: PMID 7628452]
- Sox2 has sequence-specific DNA binding; input Spp1 [direct assay: PMID 9649510]
- Sox2 has transcription cis-regulatory region binding [direct assay: PMID 20123909]
Other statements:
- Sox2 (located in cytoplasm (part of trophectoderm)) [direct assay: PMID 12514105]
- Sox2 (located in nucleus (part of cerebral cortex)) [direct assay: PMID 22232070]
- Sox2 (located in nucleus (part of embryo ectoderm)) [direct assay: PMID 22992956]
- Sox2 (located in nucleus (part of esophagus epithelium; part of basal cell)) [direct assay: PMID 17522155]
- Sox2 (located in nucleus (part of eye; part of crystallin accumulating cell)) [direct assay: PMID 9512512]
- Sox2 (located in nucleus (part of future spinal cord neural plate)) [direct assay: PMID 22992956]
- Sox2 (located in nucleus (part of inner cell mass)) [direct assay: PMID 12514105]
- Sox2 (located in nucleus (part of lens pit)) [direct assay: PMID 9512512]
- Sox2 (located in nucleus (part of neuroblast (sensu Vertebrata))) [direct assay: PMID 16631155]
- Sox2 (located in nucleus (part of telencephalon)) [direct assay: PMID 23056351]
- Sox2 (located in nucleus) [direct assay: PMID 23447615]
- Sox2 (part of transcription regulator complex) [direct assay: PMID 17507372]